remikiren
organism not stated, Comparative Toxicogenomics Database, MeSH C065581

Remikiren results in decreased activity of protein:
- REN (PMID 15662231)
